Type: complex
Organism: Homo sapiens

Curated causal relations that act on it:
iron-sulfur cluster (small molecule) up-regulates the activity of [this complex] by chemical activation.
  Evidence (PMID 26083061): Respiratory chain complexes I–III depend on Fe-S clusters for function

Inner_mitochondrial_membrane (complex: phosphatidylethanolamine, cardiolipin, phosphatidylcholine) up-regulates [this complex] by relocalization.
  Evidence (PMID 25627476; Homo sapiens): One of the main functions of the IMM is the housing of proteins that make up the electron transport chain (ETC) which ultimately produces ATP.

Fe2S2 iron-sulfur cluster (chemical) is a component of [this complex].
  Evidence (PMID 16143825; Homo sapiens): Mitochondrial succinate dehydrogenase (SDH) consists merely of four nuclearly encoded subunits. It participates in the electron transfer in the respiratory chain and in succinate catabolism in the Krebs cycle. The SDH enzyme, also known as respiratory chain complex II, faces the mitochondrial matrix and is bound to the inner membrane. Four nuclear genes encode the four subunits, SDHA (15 exons), SDHB (8 exons), SDHC (6 exons) and SDHD (4 exons), mapping on to chromosomes 5p15, 1p35-p36.1, 1q21 and 11q23, respectively.

SDHA (Succinate dehydrogenase [ubiquinone] flavoprotein subunit, mitochondrial) is a component of [this complex].
  Evidence (PMID 30030361): Complex II (EC 1.3.5.1) or succinate dehydrogenase (quinone) is shared between the TCA cycle and the ETC and has no proton pumping activity. It is composed of four nDNA-encoded subunits. The two hydrophilic catalytic subunits are SDHA/SDH1 and SDHB/SDH2. Hydrophobic subunits SDHC/SDH3 and SDHD/SDH4 constitute the cII membrane anchor, containing a haem b group and two CoQ binding sites
  Evidence (PMID 16143825; Homo sapiens): Mitochondrial succinate dehydrogenase (SDH) consists merely of four nuclearly encoded subunits. It participates in the electron transfer in the respiratory chain and in succinate catabolism in the Krebs cycle. The SDH enzyme, also known as respiratory chain complex II, faces the mitochondrial matrix and is bound to the inner membrane. Four nuclear genes encode the four subunits, SDHA (15 exons), SDHB (8 exons), SDHC (6 exons) and SDHD (4 exons), mapping on to chromosomes 5p15, 1p35-p36.1, 1q21 and 11q23, respectively.

SDHB (Succinate dehydrogenase [ubiquinone] iron-sulfur subunit, mitochondrial) is a component of [this complex].
  Evidence (PMID 30030361): Complex II (EC 1.3.5.1) or succinate dehydrogenase (quinone) is shared between the TCA cycle and the ETC and has no proton pumping activity. It is composed of four nDNA-encoded subunits. The two hydrophilic catalytic subunits are SDHA/SDH1 and SDHB/SDH2. Hydrophobic subunits SDHC/SDH3 and SDHD/SDH4 constitute the cII membrane anchor, containing a haem b group and two CoQ binding sites
  Evidence (PMID 16143825; Homo sapiens): Mitochondrial succinate dehydrogenase (SDH) consists merely of four nuclearly encoded subunits. It participates in the electron transfer in the respiratory chain and in succinate catabolism in the Krebs cycle. The SDH enzyme, also known as respiratory chain complex II, faces the mitochondrial matrix and is bound to the inner membrane. Four nuclear genes encode the four subunits, SDHA (15 exons), SDHB (8 exons), SDHC (6 exons) and SDHD (4 exons), mapping on to chromosomes 5p15, 1p35-p36.1, 1q21 and 11q23, respectively.

SDHC (Succinate dehydrogenase cytochrome b560 subunit, mitochondrial) is a component of [this complex].
  Evidence (PMID 16143825; Homo sapiens): Mitochondrial succinate dehydrogenase (SDH) consists merely of four nuclearly encoded subunits. It participates in the electron transfer in the respiratory chain and in succinate catabolism in the Krebs cycle. The SDH enzyme, also known as respiratory chain complex II, faces the mitochondrial matrix and is bound to the inner membrane. Four nuclear genes encode the four subunits, SDHA (15 exons), SDHB (8 exons), SDHC (6 exons) and SDHD (4 exons), mapping on to chromosomes 5p15, 1p35-p36.1, 1q21 and 11q23, respectively.
  Evidence (PMID 30030361): Complex II (EC 1.3.5.1) or succinate dehydrogenase (quinone) is shared between the TCA cycle and the ETC and has no proton pumping activity. It is composed of four nDNA-encoded subunits. The two hydrophilic catalytic subunits are SDHA/SDH1 and SDHB/SDH2. Hydrophobic subunits SDHC/SDH3 and SDHD/SDH4 constitute the cII membrane anchor, containing a haem b group and two CoQ binding sites

SDHD (Succinate dehydrogenase [ubiquinone] cytochrome b small subunit, mitochondrial) is a component of [this complex].
  Evidence (PMID 30030361): Complex II (EC 1.3.5.1) or succinate dehydrogenase (quinone) is shared between the TCA cycle and the ETC and has no proton pumping activity. It is composed of four nDNA-encoded subunits. The two hydrophilic catalytic subunits are SDHA/SDH1 and SDHB/SDH2. Hydrophobic subunits SDHC/SDH3 and SDHD/SDH4 constitute the cII membrane anchor, containing a haem b group and two CoQ binding sites
  Evidence (PMID 16143825; Homo sapiens): Mitochondrial succinate dehydrogenase (SDH) consists merely of four nuclearly encoded subunits. It participates in the electron transfer in the respiratory chain and in succinate catabolism in the Krebs cycle. The SDH enzyme, also known as respiratory chain complex II, faces the mitochondrial matrix and is bound to the inner membrane. Four nuclear genes encode the four subunits, SDHA (15 exons), SDHB (8 exons), SDHC (6 exons) and SDHD (4 exons), mapping on to chromosomes 5p15, 1p35-p36.1, 1q21 and 11q23, respectively.

tetra-mu3-sulfido-tetrairon (chemical) is a component of [this complex].
  Evidence (PMID 16143825; Homo sapiens): Mitochondrial succinate dehydrogenase (SDH) consists merely of four nuclearly encoded subunits. It participates in the electron transfer in the respiratory chain and in succinate catabolism in the Krebs cycle. The SDH enzyme, also known as respiratory chain complex II, faces the mitochondrial matrix and is bound to the inner membrane. Four nuclear genes encode the four subunits, SDHA (15 exons), SDHB (8 exons), SDHC (6 exons) and SDHD (4 exons), mapping on to chromosomes 5p15, 1p35-p36.1, 1q21 and 11q23, respectively.

tri-mu-sulfido-mu3-sulfido-triiron (chemical) is a component of [this complex].
  Evidence (PMID 16143825; Homo sapiens): Mitochondrial succinate dehydrogenase (SDH) consists merely of four nuclearly encoded subunits. It participates in the electron transfer in the respiratory chain and in succinate catabolism in the Krebs cycle. The SDH enzyme, also known as respiratory chain complex II, faces the mitochondrial matrix and is bound to the inner membrane. Four nuclear genes encode the four subunits, SDHA (15 exons), SDHB (8 exons), SDHC (6 exons) and SDHD (4 exons), mapping on to chromosomes 5p15, 1p35-p36.1, 1q21 and 11q23, respectively.

Regulated entity: Succinate dehydrogenase-Mitochondrial respiratory chain complex II
Identifier: SIGNOR-C278
Members: SDHB, tri-mu-sulfido-mu3-sulfido-triiron, SDHD, SDHC, Fe2S2 iron-sulfur cluster, tetra-mu3-sulfido-tetrairon, SDHA